Candidate Homo sapiens genes, from OCR of the figure and alias matching: GPR162, IL18, IL1A, IL1B, NLRP3, STS, PYCARD

Caption: Glutamate-induced excitotoxicity. Image created with BioRender.com, with permission. Activation of NMDA receptors, calcium influx, mitochondrial dysfunction, oxidative stress, and the activation pathway of NLRP3 inflammasome
Paper: The Potential of Plant-Derived Foods to Treat Glaucoma: A Review. Jinze Liu, et al. Nutrients. 2026 Apr;18(7). PMC13074336, F9
Pathway figure: Glutamate-induced excitotoxicity
